Organism: Homo sapiens
Source: scConnect, family

Members (4):
1. SLC15A1, SLC15A2, SLC15A3, SLC15A4

Category: SLC15 family of peptide transporters